YE4144 regulon
Erwinia carotovora subsp. atroseptica SCRI1043, RegPrecise 3

Biological process: Metabolite transport
Regulator family: GntR/MocR
Regulator locus tag: ECA3308
Regulog: YE4144 - Enterobacteriales
Regulator type: Transcription factor
Size: 1 genes in 1 operons
Method: comparative genomics reconstruction; positions are relative to the first gene's start codon

Regulated operons:
Operon PF01810
  Site: TTTTGTACCCATTA-(17)-ATCTGTAACCATTT at -93 (score 9.8)
  PF01810 (ECA3309): Transporter, LysE family
